MNXR159058: Beta-ketoacyl CoA thiolase (20:5 3-oxo-(5Z,8Z,11Z,14Z,17Z))

Reaction: 3-oxo-(5Z,8Z,11Z,14Z,17Z)-eicosapentaenoyl-CoA (MNXM1091875) + CoA (MNXM727276) = (3Z,6Z,9Z,12Z,15Z)-octadecapentaenoyl-CoA (MNXM1093489) + acetyl-CoA (MNXM1104266)
Not balanced or not checked.
Compounds:
- 3-oxo-(5Z,8Z,11Z,14Z,17Z)-eicosapentaenoyl-CoA (MNXM1091875; biggM:3oeico58111417coa)
- CoA (MNXM727276; chebi:57287), C21H32N7O16P3S, charge -4, SMILES CC(C)(COP(=O)([O-])OP(=O)([O-])OC[C@H]1O[C@@H](N2C=NC3=C2N=CN=C3N)[C@H](O)[C@@H]1OP(=O)([O-])[O-])[C@@H](O)C(=O)NCCC(=O)NCCS
- (3Z,6Z,9Z,12Z,15Z)-octadecapentaenoyl-CoA (MNXM1093489; biggM:od3691215coa)
- acetyl-CoA (MNXM1104266; chebi:57288), C23H34N7O17P3S, charge -4, SMILES CC(=O)SCCNC(=O)CCNC(=O)[C@H](O)C(C)(C)COP(=O)([O-])OP(=O)([O-])OC[C@H]1O[C@@H](N2C=NC3=C2N=CN=C3N)[C@H](O)[C@@H]1OP(=O)([O-])[O-]

The same reaction in each source database:
- BiGG KAT205_3OXO5Z8Z11Z14Z17Z_x (Beta-ketoacyl CoA thiolase (20:5 3-oxo-(5Z,8Z,11Z,14Z,17Z))): Acetyl-CoA + (3Z,6Z,9Z,12Z,15Z)-octadecapentaenoyl-CoA = Coenzyme A + 3-oxo-(5Z,8Z,11Z,14Z,17Z)-eicosapentaenoyl-CoA
